MNXR184981: reaction in the MetaNetX namespace

Reaction: precursor Z hydrate (MNXM1103916) + 2 thiocarboxyglycine residue (MNXM147324) + H2O (WATER) = Molybdopterin (MNXM1365591) + 2 N-Alkylglycine (MNXM728582)
Not balanced or not checked.
Compounds:
- precursor Z hydrate (MNXM1103916; chebi:60210), C10H14N5O8P, charge 0, SMILES NC1=NC2=C(N[C@@H]3[C@H](N2)O[C@@H]2COP(=O)(O)O[C@@H]2C3(O)O)C(=O)N1
- thiocarboxyglycine residue (MNXM147324; chebi:83150), C2H3NOS*, charge -1, SMILES [*]NCC(=O)[S-]
- H2O (WATER; mnx:WATER), H2O, charge 0, SMILES [H]O[H]
- Molybdopterin (MNXM1365591; seedM:cpd03520), C10H11N5O6PS2, charge -3, SMILES NC1=NC(=O)C2=C(N1)N[C@@H]1O[C@H](COP(=O)([O-])[O-])C(=S)C([S-])[C@@H]1N2
- N-Alkylglycine (MNXM728582; seedM:cpd27582), C2H4NO2*, charge 0, SMILES [*][NH2+]CC(=O)[O-]

The same reaction in each source database:
- ModelSEED rxn43123: H2O + Precursor Z + 2 SAMP-C-Terminal-thiol = 4 H+ + Molybdopterin + 2 N-Alkylglycine
